SASS6: pathway-derived functional interactions
Reactome functional interaction network. Organism: Homo sapiens.

SASS6 is acted on by [expression control] YY1.